FLAD1 (Homo sapiens): relations recorded in Recon X
These relations were computed from reaction records, so a cited paper may support only one of the underlying steps.

FLAD1 catalyses a step that precedes the step catalysed by DEGS1 [PMID 9188692, 16643857, 17049878]; ENPP1 [PMID 1315502, 8001561, 16643857, 17049878]; LHPP [PMID 656444, 4130389, 6022858, 12801912, 14977409, 16430861 and 4 more]; MTMR1 [PMID 14977409, 16643857, 17049878, 17466261]; MTMR2 [PMID 14977409, 16643857, 17049878, 17466261]; MTMR6 [PMID 14977409, 16643857, 17049878, 17466261]; PLPP1 [PMID 14977409, 16643857, 17049878, 17466261]; PLPP2 [PMID 14977409, 16643857, 17049878, 17466261]; PLPP3 [PMID 14977409, 16643857, 17049878, 17466261]; PRODH2 [PMID 10192398, 16643857, 17049878]; SGPP1 [PMID 14977409, 16643857, 17049878, 17466261]; SGPP2 [PMID 14977409, 16643857, 17049878, 17466261]; TRNT1 [PMID 14977409, 16643857, 17049878, 17466261].
FLAD1 controls consumption of FMN(3-) [PMID 3034893, 16643857, 17049878].
FLAD1 controls production of FAD [PMID 16643857, 17049878].